Organism: Bos taurus
Type: enzyme
EC: 2.3.1.37
General function: Coenzyme transport and metabolism

## Associated metabolites
Glycine; Succinyl-CoA; 5-Aminolevulinic acid; Pyridoxal 5'-phosphate

## Pathways
5-aminolevulinate from glycine: step 1/1; Porphyrin-containing compound metabolism; Protoporphyrin-IX biosynthesis

Protein: 5-aminolevulinate synthase, erythroid-specific, mitochondrial (gene ALAS2, UniProt Q3ZC31, BMDBP00629)